MNXR202340: reaction in the MetaNetX namespace

Reaction: (10S)-hydroxy-(6Z,12Z)-octadecadienoate = (6Z,9Z,12Z)-octadecatrienoate + H2O
Mass and charge balanced.
Compounds:
- (10S)-hydroxy-(6Z,12Z)-octadecadienoate (MNXM1378808; chebi:194448), C18H31O3, charge -1, SMILES CCCCC/C=C\C[C@@H](O)CC/C=C\CCCCC(=O)[O-]
- (6Z,9Z,12Z)-octadecatrienoate (MNXM3995; chebi:32391), C18H29O2, charge -1, SMILES CCCCC/C=C\C/C=C\C/C=C\CCCCC(=O)[O-]
- H2O (WATER; mnx:WATER), H2O, charge 0, SMILES [H]O[H]

The same reaction in each source database:
- Rhea 75775: (6Z,9Z,12Z)-octadecatrienoate + H2O = (10S)-hydroxy-(6Z,12Z)-octadecadienoate
